ferredoxin protein NapF (napF, PA1176)

Organism: Pseudomonas aeruginosa PAO1
Location: Cytoplasmic
Specific function: electron carrier activity, iron-sulfur cluster binding, iron ion binding

Gene Ontology
Component: nitrate reductase complex
Function: electron carrier activity; iron-sulfur cluster binding; iron ion binding